Vinylogous Reactivity of Enoldiazoacetates with Donor-Acceptor Substituted Hydrazones. Synthesis of Substituted Pyrazole Derivatives
Vinylogous Reactivity of Enoldiazoacetates with Donor-Acceptor Substituted Hydrazones. Synthesis of Substituted Pyrazole Derivatives. Xinfang Xu, et al. J Org Chem. ;78(4):1583-1588. PMC3574190, S6

Further investigation of the cyclization step using base instead of Lewis acid with the reaction mixture from 1d and 5 that contained azo compound 7 demonstrated that the enolcarbene-generated vinylogous addition product can be converted to the ring-closed product through catalysis by sodium hydroxide in ethanol at room temperature. The cyclized pyrazole precursor 14 was formed in 59% isolated yield as only one diastereoisomer () and was smoothly converted to pyrazole 8i in high yield under the same conditions as was reported with Sc(OTf)3 in . The base-promoted reaction is consistent with a mechanism through which the hydrazone anion undergoes intramolecular Michael addition, and this pathway differs from that of the conventional pyrazole synthsis via the Knorr condensation reaction in which a hydrazine anion directly attacks the carbonyl carbon. Support for this proposal - that of Michael addition instead of attack on the carbonyl group formed by hydrolysis of the vinyl silyl ether - comes from a reaction of a hydazone derivative 15 that was formed as a byproduct from the Sc(OTf)3-catalyzed reaction of 7; compound 15 has the same structural framework as the intermediate of the Knorr reaction. This byproduct (15) did not form the pyrazole product under standard Lewis acid conditions with Sc(OTf)3 () even after treatment for 24 hours, and only with trifluoroacetic acid did conversion to 8j occur.
